Enzyme: SETD7
Organism: Homo sapiens
Modification: methylation
Protein name: Histone-lysine N-methyltransferase SETD7

Substrates and sites (the sources may list a subunit or partner of the modifying enzyme):
- DNMT1: Lys142 [dbPTM; PMID 21151116]
- TP53: Lys372 [dbPTM; PMID 15525938, 16415881]